Pathway figure: Mediation of the maturation and activation of BMDCs during Mycobacterium bovis infection by the cGAS pathway
Paper: cGAS/STING/TBK1/IRF3 Signaling Pathway Activates BMDCs Maturation Following Mycobacterium bovis Infection. Qiang Li, et al. Int J Mol Sci. 2019 Feb;20(4):895. PMC6412216, F5
Automatic matches of the figure's words to Homo sapiens gene names (unchecked): CD4, CGAS, TBK1, IRF3, IFNAR2, IFNAR1

Caption: Mediation of the maturation and activation of BMDCs during Mycobacterium bovis infection by the cGAS pathway. Mycobacterium bovis regulated the maturation and activation of BMDCs via the cGAS/STING/TBK1/IRF3-dependent pathway and promoted type I IFN production. Furthermore, type I IFN and its receptor IFNAR contributed to this process. Moreover, the mature and activated BMDCs enhanced the proliferation of T cells by some surface markers and cytokines. These signaling pathways linked the innate and adaptive immune responses. (The full line arrows signify promotion; the dotted arrows signify releasing cytokines.)
